6-methoxymellein biosynthesis

Organisms with evidence: not recorded in this copy
Source: MetaCyc

Reactions in order:
1. acetyl-CoA + 4 malonyl-CoA + NADPH + 5 H+ => 6-hydroxymellein + 5 coenzyme A + 4 CO2 + NADP+ + H2O (EC 2.3.1.-; RXN-7405)
   enzyme: 6-hydroxymellein synthase, gene not recorded (protein 6HM subunit); activated by ethene, 2-chloroethylphosphonate, coenzyme A (allosteric), Cu2+, buthionine sulfoximine; inhibited by Hg2+, p-chloromercuribenzoate, cerulenin, iodoacetamide, N-ethylmaleimide
2. S-adenosyl-L-methionine + 6-hydroxymellein => H+ + S-adenosyl-L-homocysteine + 6-methoxymellein (EC 2.1.1.108; 6-HYDROXYMELLEIN-O-METHYLTRANSFERASE-RXN)
   enzyme: 6-hydroxymellein-O-methyltransferase, gene not recorded
3. H+ + acetyl-CoA + 2 malonyl-CoA => triacetate lactone + 3 coenzyme A + 2 CO2 (EC 2.3.1.-; RXN-7404)
   no enzyme is linked to this step in the database

Identifier: PWY-4922
Pathway class: Coumarin Phytoalexin Biosynthesis; Coumarins Biosynthesis; Polyketide Biosynthesis
Expected taxonomic range: Apiaceae
Expected taxonomic range: Apiaceae
